Type: protein
Organism: Homo sapiens

Curated causal relations that act on it:
1. RPS6K (protein family: RPS6KA5, RPS6KA4, RPS6KA3, RPS6KA2, RPS6KA1) up-regulates the activity of [this protein] by phosphorylation at Ser46 (PQPSRRGsDSSEDIY).
  Evidence (PMID 10648825; in vitro): The protein G(M), which targets protein phosphatase 1 (PP1) to the glycogen particles and sarcoplasmic reticulum (SR) of striated muscles, is known to be phosphorylated at Ser48 and Ser67 in vitro by adenosine 3',5' cyclic monophosphate-dependent protein kinase (PKA) and at Ser48 by MAP kinase-activated protein kinase-1 (MAPKAP-K1, also called p90 RSK). The phosphorylation of Ser48 increases the rate at which the glycogen-associated PP1.G(M) complex dephosphorylates (activates) glycogen synthase, but the phosphorylation of Ser67 has the opposite effect, suppressing the activity of PP1 toward glycogen-bound substrates.
2. RPS6KA1 (Ribosomal protein S6 kinase alpha-1) up-regulates the activity of [this protein] by phosphorylation at Ser46 (PQPSRRGsDSSEDIY).
  Evidence (PMID 10648825; in vitro): The protein G(M), which targets protein phosphatase 1 (PP1) to the glycogen particles and sarcoplasmic reticulum (SR) of striated muscles, is known to be phosphorylated at Ser48 and Ser67 in vitro by adenosine 3',5' cyclic monophosphate-dependent protein kinase (PKA) and at Ser48 by MAP kinase-activated protein kinase-1 (MAPKAP-K1, also called p90 RSK). The phosphorylation of Ser48 increases the rate at which the glycogen-associated PP1.G(M) complex dephosphorylates (activates) glycogen synthase, but the phosphorylation of Ser67 has the opposite effect, suppressing the activity of PP1 toward glycogen-bound substrates.

Regulated entity: PPP1R3A
Identifier: Q16821
Protein name: Protein phosphatase 1 regulatory subunit 3A